# pre-rRNA-processing protein RIX1
KEGG ortholog K14828
Symbol: RIX1, IPI2

Functional classification:
  KEGG Orthology (KO) > Brite Hierarchies > Protein families: genetic information processing > Ribosome biogenesis
  Ribosome biogenesis > Eukaryotic type > Pre-60S particles > Other pre-60S particles

Genes in model organisms:
  Saccharomyces cerevisiae (budding yeast): RIX1
  Schizosaccharomyces pombe (fission yeast): rix1

References:
  Galani K et al. Rea1, a dynein-related nuclear AAA-ATPase, is involved in late rRNA processing and nuclear export of 60 S subunits. J Biol Chem 279:55411-8 (2004) PMID:15528184
